MNXR172720: L-iditol 2-dehydrogenase

Reaction: NADH + 1-Phenyl-2-hydroxyethanone = (S)-styrene glycol + NAD(+)
Not balanced or not checked.
Compounds:
- NADH (MNXM10; chebi:57945), C21H27N7O14P2, charge -2, SMILES NC(=O)C1=CN([C@@H]2O[C@H](COP(=O)([O-])OP(=O)([O-])OC[C@H]3O[C@@H](N4C=NC5=C4N=CN=C5N)[C@H](O)[C@@H]3O)[C@@H](O)[C@H]2O)C=CC1
- 1-Phenyl-2-hydroxyethanone (MNXM1100126; sabiorkM:30861)
- (S)-styrene glycol (MNXM504793; chebi:231714), C8H10O2, charge 0, SMILES OC[C@@H](O)C1=CC=CC=C1
- NAD(+) (MNXM8; chebi:57540), C21H26N7O14P2, charge -1, SMILES NC(=O)C1=CC=C[N+]([C@@H]2O[C@H](COP(=O)([O-])OP(=O)([O-])OC[C@H]3O[C@@H](N4C=NC5=C4N=CN=C5N)[C@H](O)[C@@H]3O)[C@@H](O)[C@H]2O)=C1
EC numbers: 1.1.1.14 (L-iditol 2-dehydrogenase)

The same reaction in each source database:
- SABIO-RK 14913: NAD+ + 1-Phenyl-1,2-ethanediol = NADH + H+ + 1-Phenyl-2-hydroxyethanone
